Reaction: O2 + Reduced FMN + Alkanesulfonate <-> H2O + Aldehyde + Riboflavin-5-phosphate + Sulfite (SABIO-RK)